XMP biosynthesis via de novo pathway in Cryptosporidium parvum

Class: Purine metabolism

Sub-pathway: XMP from IMP
Step 1 of 1: Inosine-5'-monophosphate dehydrogenase, gene 56k.02, UniProt Q8T6T2, EC 1.1.1.205
  IMP + NAD(+) + H2O = XMP + NADH + H(+) [RHEA:11708] PMID:15269207
  Cofactors: K(+)
  Regulation: Mycophenolic acid (MPA) is a non-competitive inhibitor that prevents formation of the closed enzyme conformation by binding to the same site as the amobile flap. In contrast, mizoribine monophosphate (MZP) is a competitive inhibitor that induces the closed conformation. MPA is a potent inhibitor of mammalian IMPDHs but a poor inhibitor of the bacterial enzymes. MZP is a more potent inhibitor of bacterial IMPDH. Resistant to mycophenolic acid (MPA) inhibition (PubMed:15269207).
  Location: Cytoplasm
  Evidence for the pathway: curator inference (PMID:15269207)
